MNXR160180: 2-octaprenyl-6-methoxyphenol hydroxylase(NADH,mitochondrial)

Reaction: NADH (MNXM10) + 2-Octaprenyl-6-methoxyphenol (MNXM1368663) + H(+) (MNXM1) + O2 (MNXM735438) = 2-Octaprenyl-6-methoxy-1,4-benzoquinol (MNXM1372538) + NAD(+) (MNXM8) + H2O (WATER)
Mass and charge balanced.
Compounds:
- NADH (MNXM10; chebi:57945), C21H27N7O14P2, charge -2, SMILES NC(=O)C1=CN([C@@H]2O[C@H](COP(=O)([O-])OP(=O)([O-])OC[C@H]3O[C@@H](N4C=NC5=C4N=CN=C5N)[C@H](O)[C@@H]3O)[C@@H](O)[C@H]2O)C=CC1
- 2-Octaprenyl-6-methoxyphenol (MNXM1368663; biggM:2omph), C47H72O2, charge 0, SMILES COC1=CC=CC(CC=C(C)CCC=C(C)CCC=C(C)CCC=C(C)CCC=C(C)CCC=C(C)CCC=C(C)CCC=C(C)C)=C1O
- H(+) (MNXM1; mnx:PROTON), H, charge 1, SMILES [H+]
- O2 (MNXM735438; chebi:15379), O2, charge 0, SMILES O=O
- 2-Octaprenyl-6-methoxy-1,4-benzoquinol (MNXM1372538; biggM:2ombzl), C47H72O3, charge 0, SMILES COC1=CC(O)=CC(CC=C(C)CCC=C(C)CCC=C(C)CCC=C(C)CCC=C(C)CCC=C(C)CCC=C(C)CCC=C(C)C)=C1O
- NAD(+) (MNXM8; chebi:57540), C21H26N7O14P2, charge -1, SMILES NC(=O)C1=CC=C[N+]([C@@H]2O[C@H](COP(=O)([O-])OP(=O)([O-])OC[C@H]3O[C@@H](N4C=NC5=C4N=CN=C5N)[C@H](O)[C@@H]3O)[C@@H](O)[C@H]2O)=C1
- H2O (WATER; mnx:WATER), H2O, charge 0, SMILES [H]O[H]

The same reaction in each source database:
- BiGG OMPHHXxm (2-octaprenyl-6-methoxyphenol hydroxylase(NADH,mitochondrial)): H2O H2O + Nicotinamide adenine dinucleotide + 2-Octaprenyl-6-methoxy-1,4-benzoquinol = H+ + Nicotinamide adenine dinucleotide - reduced + O2 O2 + 2-Octaprenyl-6-methoxyphenol
